Vasopressin V2 receptor (gene AVPR2, UniProt P48044, BMDBP01636, locus Xq28)

Organism: Bos taurus
Type: enzyme
General function: Involved in vasopressin receptor activity
Specific function: Receptor for arginine vasopressin (PubMed:7698346, PubMed:8257689). The activity of this receptor is mediated by G proteins which activate adenylate cyclase. Involved in renal water reabsorption (By similarity).

Associated metabolites:
Adenosine monophosphate; L-Arginine; Vasopressin

Pathways:
Vasopressin Regulation of Water Homeostasis (SMP0108181)